# MTA1-HDAC core complex

Organism: Homo sapiens

## Subunits
HDAC1 protein (HDAC1, UniProt Q6IT96)
Histone deacetylase 2 (HDAC2, UniProt Q92769), EC 3.5.1.98. Forms transcriptional repressor complexes by associating with MAD, SIN3, YY1 and N-COR. Interacts in the late S-phase of DNA-replication with DNMT1 in the other transcriptional repressor complex composed of DNMT1, DMAP1, PCNA, CAF1. Deacetylates TSHZ3 and regulates its transcriptional repressor activity
Metastasis-associated protein MTA1 (MTA1, UniProt Q13330). Transcriptional coregulator which can act as both a transcriptional corepressor and coactivator. As a part of the histone-deacetylase multiprotein complex (NuRD), regulates transcription of its targets by modifying the acetylation status of the target chromatin and cofactor accessibility to the target DNA. In conjunction with other components of NuRD, acts as a transcriptional corepressor of BRCA1, ESR1, TFF1 and CDKN1A. Acts as a transcriptional coactivator of BCAS3, PAX5 and SUMO2, independent of the NuRD complex. Stimulates the expression of WNT1 by inhibiting the expression of its transcriptional corepressor SIX3. Plays a role in the inflammatory responses, both as a target and as a component of the NF-kappa-B signaling and regulates a subset of proinflammatory cytokines such as IL1B, MIP2, and TNF. Regulates p53-dependent and -independent DNA repair processes following genotoxic stress. Regulates the stability and function of p53/TP53 by inhibiting its ubiquitination by COP1 and MDM2 thereby regulating the p53-dependent DNA repair. Plays an important role in tumorigenesis, tumor invasion, and metastasis. Involved in the epigenetic regulation of ESR1 expression in breast cancer in a TFAP2C, IFI16 and HDAC4/5/6-dependent manner. Plays a role in the regulation of the circadian clock and is essential for the generation and maintenance of circadian rhythms under constant light and for normal entrainment of behavior to light-dark (LD) cycles. Positively regulates the CLOCK-ARNTL/BMAL1 heterodimer mediated transcriptional activation of its own transcription and the transcription of CRY1. Regulates deacetylation of ARNTL/BMAL1 by regulating SIRT1 expression, resulting in derepressing CRY1-mediated transcription repression. Isoform Short binds to ESR1 and sequesters it in the cytoplasm and enhances its non-genomic responses.
Histone-binding protein RBBP4 (RBBP4, UniProt Q09028). Core histone-binding subunit that may target chromatin assembly factors, chromatin remodeling factors and histone deacetylases to their histone substrates in a manner that is regulated by nucleosomal DNA. Component of several complexes which regulate chromatin metabolism. These include the chromatin assembly factor 1 (CAF-1) complex, which is required for chromatin assembly following DNA replication and DNA repair; the core histone deacetylase (HDAC) complex, which promotes histone deacetylation and consequent transcriptional repression; the nucleosome remodeling and histone deacetylase complex (the NuRD complex), which promotes transcriptional repression by histone deacetylation and nucleosome remodeling; the PRC2/EED-EZH2 complex, which promotes repression of homeotic genes during development; and the NURF (nucleosome remodeling factor) complex.
Histone-binding protein RBBP7 (RBBP7, UniProt Q16576). Core histone-binding subunit that may target chromatin remodeling factors, histone acetyltransferases and histone deacetylases to their histone substrates in a manner that is regulated by nucleosomal DNA. Component of several complexes which regulate chromatin metabolism. These include the type B histone acetyltransferase (HAT) complex, which is required for chromatin assembly following DNA replication; the core histone deacetylase (HDAC) complex, which promotes histone deacetylation and consequent transcriptional repression; the nucleosome remodeling and histone deacetylase complex (the NuRD complex), which promotes transcriptional repression by histone deacetylation and nucleosome remodeling; and the PRC2/EED-EZH2 complex, which promotes repression of homeotic genes during development; and the NURF (nucleosome remodeling factor) complex.